ANKRD20A4P (Homo sapiens): relations recorded in Comparative Toxicogenomics Database

ANKRD20A4P is affected by valproic acid [PMID 29154799].